DUMP biosynthesis in Francisella tularensis subsp. tularensis (strain WY96-3418)

Class: Pyrimidine metabolism

Sub-pathway: dUMP from dCTP (dUTP route)
Step 1 of 2: dCTP deaminase, gene dcd (FTW_0900), UniProt A4IXU4, EC 3.5.4.13
  dCTP + H2O + H(+) = dUTP + NH4(+) [RHEA:22680]
  Function: Catalyzes the deamination of dCTP to dUTP.
  Evidence for the pathway: by sequence model
Step 2 of 2: Deoxyuridine 5'-triphosphate nucleotidohydrolase, gene dut (FTW_1763), UniProt A4IZU0, EC 3.6.1.23
  dUTP + H2O = dUMP + diphosphate + H(+) [RHEA:10248]
  Cofactors: Mg(2+)
  Function: This enzyme is involved in nucleotide metabolism: it produces dUMP, the immediate precursor of thymidine nucleotides and it decreases the intracellular concentration of dUTP so that uracil cannot be incorporated into DNA.
  Evidence for the pathway: by sequence model
